ModelSEED model template for archaea, version 6. Each reaction is followed by the functional roles that bring it into a model.

L-Arginine + Glyceraldehyde3-phosphate => Phosphate + H+ + L-N2-(2-Carboxyethyl)arginine (rxn03762; conditional)
ATP + L-N2-(2-Carboxyethyl)arginine => PPi + AMP + 2 H+ + Deoxyamidinoproclavaminate (rxn03764; conditional)
O2 + 2-Oxoglutarate + Deoxyamidinoproclavaminate => CO2 + Succinate + Amidinoproclavaminate (rxn03763; conditional)
H2O + Amidinoproclavaminate <=> Urea + Proclavaminate (rxn03658; conditional)
O2 + 2-Oxoglutarate + Proclavaminate => H2O + CO2 + Succinate + Dihydroclavaminate (rxn03765; conditional)
O2 + 2-Oxoglutarate + Dihydroclavaminate => H2O + CO2 + Succinate + Clavaminate (rxn03766; conditional)
NADPH + H+ + Clavulanate-9-aldehyde <=> NADP + Clavulanate (rxn14321; gapfilling)

The pathway above is Clavulanic acid biosynthesis.